Pathway figure: HER2-amplified breast cancer: mechanisms of trastuzumab resistance and novel targeted therapies
Paper: HER2-amplified breast cancer: mechanisms of trastuzumab resistance and novel targeted therapies. Devika Gajria, et al. Expert Rev Anticancer Ther. ;11(2):263-275. PMC3092522, F2

Caption: (A) Lapatinib is a dual EGF receptor (EGFR)/HER2 tyrosine kinase inhibitor approved for use in trastuzumab-refractory patients. Neratinib is an irreversible tyrosine kinase inhibitor of EGFR/HER2. (B) Pertuzumab, a monoclonal antibody to HER2, binds to HER2 at a distinct epitope from where trastuzumab binds and prevents ligand-induced heterodimerization with HER3. Dysregulated activation of the PI3K–AKT–mTOR pathway can mediate trastuzumab resistance, and molecular therapies aimed at directly inhibiting PI3K, AKT and mTOR are therefore in development. (C) HSP90 inhibitors promote HER2 degradation by blocking the activity of HSP90, a chaperone protein that protects HER2 from proteasomal degradation. (D) TDM-1, the antibody–drug conjugate of trastuzumab and maytansine, allows for delivery of a potent microtubule inhibitor selectively into HER2-overexpressing cells.
